Monocrotaline
Homo sapiens, Comparative Toxicogenomics Database, MeSH D016686

Monocrotaline results in increased expression of protein:
- CDH2, FN1, GATA3, GATA4, GATA6, JAG1, JAG2, NOTCH1, NOTCH2, SNAI1, VIM, ZEB1 (PMID 36942326)
- H2AX (PMID 31154085)

Monocrotaline results in increased expression of mRNA:
- CYP3A4, CYP3A7 (PMID 32682830)
- SLC6A4 (PMID 17042913)

Monocrotaline results in decreased expression of:
- MIR200B, MIR200C (PMID 36942326)

Monocrotaline results in decreased expression of protein:
- CDH1 (PMID 36942326)

Monocrotaline results in increased activity of protein:
- NR1I2 (PMID 32682830)

Monocrotaline results in increased phosphorylation of protein:
- SMAD3 (PMID 36942326)

Interactions in context:
- [CYP3A4 protein results in increased metabolism of Monocrotaline] which results in decreased expression of ABRAXAS1 mRNA (PMID 33884520)
- [CYP3A4 protein results in increased metabolism of Monocrotaline] which results in decreased expression of ACTB mRNA (PMID 33884520)
- [CYP3A4 protein results in increased metabolism of Monocrotaline] which results in increased expression of ANAPC13 mRNA (PMID 33884520)
- [CYP3A4 protein results in increased metabolism of Monocrotaline] which results in decreased expression of ANAPC2 mRNA (PMID 33884520)
- [CYP3A4 protein results in increased metabolism of Monocrotaline] which results in decreased expression of ARID1A mRNA (PMID 33884520)
- [CYP3A4 protein results in increased metabolism of Monocrotaline] which results in decreased expression of ARID2 mRNA (PMID 33884520)
- [CYP3A4 protein results in increased metabolism of Monocrotaline] which results in increased expression of ATM mRNA (PMID 33884520)
- [CYP3A4 protein results in increased metabolism of Monocrotaline] which results in decreased expression of ATRIP mRNA (PMID 33884520)
- [CYP3A4 protein results in increased metabolism of Monocrotaline] which results in decreased expression of AURKA mRNA (PMID 33884520)
- [CYP3A4 protein results in increased metabolism of Monocrotaline] which results in increased expression of BABAM2 mRNA (PMID 33884520)
- [CYP3A4 protein results in increased metabolism of Monocrotaline] which results in decreased expression of BARD1 mRNA (PMID 33884520)
- [CYP3A4 protein results in increased metabolism of Monocrotaline] which results in decreased expression of BLM mRNA (PMID 33884520)
- [CYP3A4 protein results in increased metabolism of Monocrotaline] which affects the expression of BRCA2 mRNA (PMID 33884520)
- [CYP3A4 protein results in increased metabolism of Monocrotaline] which results in decreased expression of BRD7 mRNA (PMID 33884520)
- [CYP3A4 protein results in increased metabolism of Monocrotaline] which results in decreased expression of BRIP1 mRNA (PMID 33884520)
- [CYP3A4 protein results in increased metabolism of Monocrotaline] which results in decreased expression of CCNB1 mRNA (PMID 33884520)
- [CYP3A4 protein results in increased metabolism of Monocrotaline] which results in decreased expression of CCNB2 mRNA (PMID 33884520)
- [CYP3A4 protein results in increased metabolism of Monocrotaline] which affects the expression of CDC20 mRNA (PMID 33884520)
- [CYP3A4 protein results in increased metabolism of Monocrotaline] which results in decreased expression of CDC25A mRNA (PMID 33884520)
- [CYP3A4 protein results in increased metabolism of Monocrotaline] which results in decreased expression of CDC25B mRNA (PMID 33884520)
- [CYP3A4 protein results in increased metabolism of Monocrotaline] which results in decreased expression of CDC25C mRNA (PMID 33884520)
- [CYP3A4 protein results in increased metabolism of Monocrotaline] which results in decreased expression of CDC7 mRNA (PMID 33884520)
- Propylthiouracil inhibits the reaction [Monocrotaline results in decreased expression of CDH1 protein] (PMID 36942326)
- Propylthiouracil inhibits the reaction [Monocrotaline results in increased expression of CDH2 protein] (PMID 36942326)
- [CYP3A4 protein results in increased metabolism of Monocrotaline] which results in decreased expression of CDK1 mRNA (PMID 33884520)
- [CYP3A4 protein results in increased metabolism of Monocrotaline] which results in decreased expression of CDK2 mRNA (PMID 33884520)
- [CYP3A4 protein results in increased metabolism of Monocrotaline] which results in increased expression of CDKN1A mRNA (PMID 33884520)
- [CYP3A4 protein results in increased metabolism of Monocrotaline] which affects the expression of CHEK1 mRNA (PMID 33884520)
- [CYP3A4 protein results in increased metabolism of Monocrotaline] which results in decreased expression of CHEK1 mRNA (PMID 33884520)
- [CYP3A4 protein results in increased metabolism of Monocrotaline] which results in decreased expression of CLSPN mRNA (PMID 33884520)
- CYP2C19 protein results in increased metabolism of and results in increased activity of Monocrotaline (PMID 19818743)
- CYP3A4 protein results in increased metabolism of and results in increased activity of Monocrotaline (PMID 19818743)
- CYP3A4 protein results in increased metabolism of Monocrotaline (PMID 33884520)
- [CYP3A4 protein results in increased metabolism of Monocrotaline] which affects the expression of E2F8 mRNA (PMID 33884520)
- [CYP3A4 protein results in increased metabolism of Monocrotaline] which affects the expression of KIF11 mRNA (PMID 33884520)
- [CYP3A4 protein results in increased metabolism of Monocrotaline] which affects the expression of KIF23 mRNA (PMID 33884520)
- [CYP3A4 protein results in increased metabolism of Monocrotaline] which affects the expression of PLK2 mRNA (PMID 33884520)
- [CYP3A4 protein results in increased metabolism of Monocrotaline] which affects the expression of RFC5 mRNA (PMID 33884520)
- [CYP3A4 protein results in increased metabolism of Monocrotaline] which results in decreased expression of E2F1 mRNA (PMID 33884520)
- [CYP3A4 protein results in increased metabolism of Monocrotaline] which results in decreased expression of E2F5 mRNA (PMID 33884520)
- [CYP3A4 protein results in increased metabolism of Monocrotaline] which results in decreased expression of ESPL1 mRNA (PMID 33884520)
- [CYP3A4 protein results in increased metabolism of Monocrotaline] which results in decreased expression of FANCA mRNA (PMID 33884520)
- [CYP3A4 protein results in increased metabolism of Monocrotaline] which results in decreased expression of FANCB mRNA (PMID 33884520)
- [CYP3A4 protein results in increased metabolism of Monocrotaline] which results in decreased expression of FANCD2 mRNA (PMID 33884520)
- [CYP3A4 protein results in increased metabolism of Monocrotaline] which results in decreased expression of FANCG mRNA (PMID 33884520)
- [CYP3A4 protein results in increased metabolism of Monocrotaline] which results in decreased expression of FBXO5 mRNA (PMID 33884520)
- [CYP3A4 protein results in increased metabolism of Monocrotaline] which results in decreased expression of MDC1 mRNA (PMID 33884520)
- [CYP3A4 protein results in increased metabolism of Monocrotaline] which results in decreased expression of MRE11 mRNA (PMID 33884520)
- [CYP3A4 protein results in increased metabolism of Monocrotaline] which results in decreased expression of MSH2 mRNA (PMID 33884520)
- [CYP3A4 protein results in increased metabolism of Monocrotaline] which results in decreased expression of MSH6 mRNA (PMID 33884520)
- [CYP3A4 protein results in increased metabolism of Monocrotaline] which results in decreased expression of PHF10 mRNA (PMID 33884520)
- [CYP3A4 protein results in increased metabolism of Monocrotaline] which results in decreased expression of PKMYT1 mRNA (PMID 33884520)
- [CYP3A4 protein results in increased metabolism of Monocrotaline] which results in decreased expression of PLK1 mRNA (PMID 33884520)
- [CYP3A4 protein results in increased metabolism of Monocrotaline] which results in decreased expression of PLK4 mRNA (PMID 33884520)
- [CYP3A4 protein results in increased metabolism of Monocrotaline] which results in decreased expression of POU2F1 mRNA (PMID 33884520)
- [CYP3A4 protein results in increased metabolism of Monocrotaline] which results in decreased expression of PPM1J mRNA (PMID 33884520)
- [CYP3A4 protein results in increased metabolism of Monocrotaline] which results in decreased expression of PPM1L mRNA (PMID 33884520)
- [CYP3A4 protein results in increased metabolism of Monocrotaline] which results in decreased expression of PPP2R3B mRNA (PMID 33884520)
- [CYP3A4 protein results in increased metabolism of Monocrotaline] which results in decreased expression of PRC1 mRNA (PMID 33884520)
- [CYP3A4 protein results in increased metabolism of Monocrotaline] which results in decreased expression of PTTG1 mRNA (PMID 33884520)
- [CYP3A4 protein results in increased metabolism of Monocrotaline] which results in decreased expression of RAD1 mRNA (PMID 33884520)
- [CYP3A4 protein results in increased metabolism of Monocrotaline] which results in decreased expression of RAD21 mRNA (PMID 33884520)
- [CYP3A4 protein results in increased metabolism of Monocrotaline] which results in decreased expression of RBL1 mRNA (PMID 33884520)
- [CYP3A4 protein results in increased metabolism of Monocrotaline] which results in decreased expression of RFC1 mRNA (PMID 33884520)
- [CYP3A4 protein results in increased metabolism of Monocrotaline] which results in decreased expression of RFC2 mRNA (PMID 33884520)
- [CYP3A4 protein results in increased metabolism of Monocrotaline] which results in decreased expression of RFC3 mRNA (PMID 33884520)
- [CYP3A4 protein results in increased metabolism of Monocrotaline] which results in decreased expression of RFC4 mRNA (PMID 33884520)
- [CYP3A4 protein results in increased metabolism of Monocrotaline] which results in decreased expression of SLC19A1 mRNA (PMID 33884520)
- [CYP3A4 protein results in increased metabolism of Monocrotaline] which results in decreased expression of SMARCB1 mRNA (PMID 33884520)
- [CYP3A4 protein results in increased metabolism of Monocrotaline] which results in decreased expression of SMARCC1 mRNA (PMID 33884520)
- [CYP3A4 protein results in increased metabolism of Monocrotaline] which results in decreased expression of SMC1A mRNA (PMID 33884520)
- [CYP3A4 protein results in increased metabolism of Monocrotaline] which results in decreased expression of SMC3 mRNA (PMID 33884520)
- [CYP3A4 protein results in increased metabolism of Monocrotaline] which results in decreased expression of STAG2 mRNA (PMID 33884520)
- [CYP3A4 protein results in increased metabolism of Monocrotaline] which results in decreased expression of TLK1 mRNA (PMID 33884520)
- [CYP3A4 protein results in increased metabolism of Monocrotaline] which results in increased expression of GADD45A mRNA (PMID 33884520)
- [CYP3A4 protein results in increased metabolism of Monocrotaline] which results in increased expression of MLH1 mRNA (PMID 33884520)
- [CYP3A4 protein results in increased metabolism of Monocrotaline] which results in increased expression of PCNA mRNA (PMID 33884520)
- [CYP3A4 protein results in increased metabolism of Monocrotaline] which results in increased expression of PLK3 mRNA (PMID 33884520)
- [CYP3A4 protein results in increased metabolism of Monocrotaline] which results in increased expression of PPP2CB mRNA (PMID 33884520)
- [CYP3A4 protein results in increased metabolism of Monocrotaline] which results in increased expression of PPP2R5E mRNA (PMID 33884520)
- [CYP3A4 protein results in increased metabolism of Monocrotaline] which results in increased expression of STAT1 mRNA (PMID 33884520)
- [CYP3A4 protein results in increased metabolism of Monocrotaline] which results in increased expression of TOPBP1 mRNA (PMID 33884520)
- [CYP3A4 protein results in increased metabolism of Monocrotaline] which results in increased expression of TP53 mRNA (PMID 33884520)
- CYP3A4 protein results in increased susceptibility to Monocrotaline (PMID 32910235)
- Dihydrotestosterone inhibits the reaction [[Monocrotaline results in increased activity of NR1I2 protein] which results in increased expression of CYP3A4 mRNA] (PMID 32682830)
- Flutamide inhibits the reaction [Dihydrotestosterone inhibits the reaction [[Monocrotaline results in increased activity of NR1I2 protein] which results in increased expression of CYP3A4 mRNA]] (PMID 32682830)
- [Monocrotaline results in increased activity of NR1I2 protein] which results in increased expression of CYP3A4 mRNA (PMID 32682830)
- Propylthiouracil inhibits the reaction [Monocrotaline results in increased expression of FN1 protein] (PMID 36942326)
- Propylthiouracil inhibits the reaction [Monocrotaline results in increased expression of GATA3 protein] (PMID 36942326)
- Propylthiouracil inhibits the reaction [Monocrotaline results in increased expression of GATA4 protein] (PMID 36942326)
- Propylthiouracil inhibits the reaction [Monocrotaline results in increased expression of GATA6 protein] (PMID 36942326)
- Propylthiouracil inhibits the reaction [Monocrotaline results in increased expression of JAG1 protein] (PMID 36942326)
- Propylthiouracil inhibits the reaction [Monocrotaline results in increased expression of JAG2 protein] (PMID 36942326)
- Propylthiouracil inhibits the reaction [Monocrotaline results in decreased expression of MIR200B] (PMID 36942326)
- Propylthiouracil inhibits the reaction [Monocrotaline results in decreased expression of MIR200C] (PMID 36942326)
- Propylthiouracil inhibits the reaction [Monocrotaline results in increased expression of NOTCH1 protein] (PMID 36942326)
- Propylthiouracil inhibits the reaction [Monocrotaline results in increased expression of NOTCH2 protein] (PMID 36942326)
- Dihydrotestosterone inhibits the reaction [Monocrotaline results in increased activity of NR1I2 protein] (PMID 32682830)
- Flutamide inhibits the reaction [Dihydrotestosterone inhibits the reaction [Monocrotaline results in increased activity of NR1I2 protein]] (PMID 32682830)
- Monocrotaline inhibits the reaction [SLC22A1 protein results in increased uptake of 1-Methyl-4-phenylpyridinium] (PMID 23831208)
- Quinidine inhibits the reaction [SLC22A1 protein results in increased uptake of Monocrotaline] (PMID 23831208)
- SLC22A1 protein results in increased uptake of Monocrotaline (PMID 23831208)
- tetrahydropalmatine inhibits the reaction [SLC22A1 protein results in increased uptake of Monocrotaline] (PMID 23831208)
- Sertraline inhibits the reaction [Monocrotaline results in increased expression of SLC6A4 mRNA] (PMID 17042913)
- Propylthiouracil inhibits the reaction [Monocrotaline results in increased expression of SMAD3 protein] (PMID 36942326)
- Propylthiouracil inhibits the reaction [Monocrotaline results in increased expression of SNAI1 protein] (PMID 36942326)
- Propylthiouracil inhibits the reaction [Monocrotaline results in increased expression of VIM protein] (PMID 36942326)
- Propylthiouracil inhibits the reaction [Monocrotaline results in increased expression of ZEB1 protein] (PMID 36942326)

Effects on cell and tissue processes:
- [CYP3A4 protein results in increased susceptibility to Monocrotaline] which results in decreased cellular metabolic process, in Hep G2 Cells (PMID 32910235)
- [[CYP3A4 protein results in increased metabolism of Monocrotaline] which affects mitotic cell cycle process] which results in increased G2/M transition of mitotic cell cycle, in Hep G2 Cells (PMID 33884520)
- [CYP3A4 protein results in increased metabolism of Monocrotaline] which affects mitotic cell cycle process, in Hep G2 Cells (PMID 33884520)
- [[CYP3A4 protein results in increased metabolism of Monocrotaline] which affects mitotic cell cycle process] which results in increased mitotic S phase, in Hep G2 Cells (PMID 33884520)
- [CYP3A4 protein results in increased metabolism of Monocrotaline] which results in decreased mitotic metaphase plate congression, in Hep G2 Cells (PMID 33884520)
- Monocrotaline results in increased positive regulation of protein localization to nucleus, in Liver, Cell Line (PMID 32682830)
- [Monocrotaline results in increased positive regulation of protein localization to nucleus] which affects the localization of NR1I2 protein, in Liver, Cell Line (PMID 32682830)
